Ganglioside GD1c (d18:1(4E))

SwissLipids class SLM:000489920.
Abbreviation: GD1c(d18:1(4E))
Synonyms: alpha-N-acetylneuraminosyl-(2->8)-alpha-N-acetylneuraminosyl-(2->3)-beta-D-galactosyl-(1->3)-N-acetyl-beta-D-galactosaminyl-(1->4)-beta-D-galactosyl-(1->4)-beta-D-glucosyl-(1<->1')-ceramide | alpha-N-acetylneuraminosyl-(2->8)-alpha-N-acetylneuraminosyl-(2->3)-beta-D-galactosyl-(1->3)-N-acetyl-beta-D-galactosaminyl-(1->4)-beta-D-galactosyl-(1->4)-beta-D-glucosyl-(1<->1')-N-acyl-sphing-4-enine | Ganglioside GD1c (d18:1(4E))
Parent class: Ganglioside GD1c
Formula: C67H111N4O39R
SMILES: [C@@H]1([C@@H]([C@H]([C@@H](O)[C@H](O1)CO)O)NC(C)=O)O[C@@H]2[C@H](O[C@]3(O[C@]([C@@H]([C@H](C3)O)NC(C)=O)([C@@H]([C@H](O[C@]4(O[C@]([C@@H]([C@H](C4)O)NC(C)=O)([C@@H]([C@@H](CO)O[C@]5(O[C@]([C@@H]([C@H](C5)O)NC(C)=O)([C@@H]([C@@H](CO)O)O)[H])C(=O)[O-])O)[H])C(=O)[O-])CO)O)[H])C(=O)[O-])[C@H]([C@H](O[C@@H]6[C@H](O[C@@H](OC[C@@H]([C@@H](/C=C/CCCCCCCCCCCCC)O)NC(=O)*)[C@@H]([C@H]6O)O)CO)O[C@@H]2CO)O
ChEBI: CHEBI:87787
Lipid structures in the class: 85
PMIDs: 11980897, 8706663, 9199191